A KEGG ortholog group

Name of this ortholog: chlorosome envelope protein J
KEGG ortholog K08953
Symbol: csmJ
